L-arabinan degradation in Aspergillus fumigatus (strain ATCC MYA-4609 / CBS 101355 / FGSC A1100 / Af293) (Neosartorya fumigata)

Class: Glycan metabolism

Member: Probable alpha-L-arabinofuranosidase B, gene abfB, UniProt Q4WL66, EC 3.2.1.55
  Hydrolysis of terminal non-reducing alpha-L-arabinofuranoside residues in alpha-L-arabinosides.
  Location: Secreted
  Function: Alpha-L-arabinofuranosidase involved in the degradation of arabinoxylan, a major component of plant hemicellulose. Able to hydrolyze 1,5-, 1,3- and 1,2-alpha-linkages not only in L-arabinofuranosyl oligosaccharides, but also in polysaccharides containing terminal non-reducing L-arabinofuranoses in side chains, like L-arabinan, arabinogalactan and arabinoxylan (By similarity).
Member: Probable alpha-L-arabinofuranosidase C, gene abfC, UniProt Q4WTB3, EC 3.2.1.55
  Hydrolysis of terminal non-reducing alpha-L-arabinofuranoside residues in alpha-L-arabinosides.
  Location: Secreted
  Function: Alpha-L-arabinofuranosidase involved in the degradation of arabinoxylan, a major component of plant hemicellulose. Acts only on small linear 1,5-alpha-linked L-arabinofuranosyl oligosaccharides (By similarity).
Member: Probable arabinan endo-1,5-alpha-L-arabinosidase A, gene abnA, UniProt Q4WYX7, EC 3.2.1.99
  Endohydrolysis of (1->5)-alpha-arabinofuranosidic linkages in (1->5)-arabinans.
  Location: Secreted
Member: Probable arabinan endo-1,5-alpha-L-arabinosidase B, gene abnB, UniProt Q4X0A5, EC 3.2.1.99
  Endohydrolysis of (1->5)-alpha-arabinofuranosidic linkages in (1->5)-arabinans.
  Location: Secreted
Member: Probable arabinan endo-1,5-alpha-L-arabinosidase C, gene abnC, UniProt Q4W930, EC 3.2.1.99
  Endohydrolysis of (1->5)-alpha-arabinofuranosidic linkages in (1->5)-arabinans.
  Location: Secreted
  Function: Endo-1,5-alpha-L-arabinanase involved in degradation of pectin. Its preferred substrate is linear 1,5-alpha-L-arabinan (By similarity).
